Reaction: Trichodiene <-> Nivalenol (SABIO-RK)
Pathways: Sesquiterpenoid and triterpenoid biosynthesis; Ubiquinone and other terpenoid-quinone biosynthesis
KEGG Reaction: R03740